Guyton1972_PulmonaryFluidDynamics (BioModels MODEL0911091440)

Publication: PMID 4334846

This a model from the article:
Circulation: overall regulation.
Guyton AC, Coleman TG, Granger HJ. Annu Rev Physiol 1972;34:13-46 4334846 ,
Abstract:
No abstract available
This model was taken from the CellML repository and automatically converted to SBML.
The original model was: Guyton AC, Coleman TG, Granger HJ. (2008) - version02
The original CellML model was created by:
Terkildsen, Jonna.
The University of Auckland
Auckland Bioengineering Institute


Rules and equations
- d(VPF1)/dt = DFP / tu
- d(PPR1)/dt = PPD / tu
- PCP = (PPA - PLA) * RPV / (RPV + RPA) + PLA
- PFI = (PCP - PPI + POS - PPC) * CPF
- DFZ = PFI - PLF
- DFP = DFZ
- VPF = {0.001 if VPF1 < 0.001; otherwise VPF1}
- PPI = 2 - 0.15 / VPF
- PPZ = PPN - PPO
- PPD = PPZ
- PPR = {0.025 if PPR1 < 0.025; otherwise PPR1}
- CPN = PPR / VPF
- POS = CPN * 0.4
- PPN = (CPP - CPN) * 0.000225
- PLF = (PPI + 11) * 0.0003
- PPO = PLF * CPN

Parameters
PPC = 29.9941; PPA = 15.6376; PLA = 2; CPP = 71.9719; RPV = 1.55719; RPA = 1.5683; VPF1 = 0.0123238; PPR1 = 0.419998; CPF = 0.0003; tu (time_unit) = 1 time